# sialidase-2/3/4
KEGG ortholog K12357
Symbol: NEU2_3_4
EC: 3.2.1.18

[Reactions catalysed]
Lactosylceramide + N-Acetylneuraminate <=> GM3 + H2O (R03491)
Galactosylceramide + N-Acetylneuraminate <=> GM4 + H2O (R04018)
Lactosylceramide + N-Acetylneuraminate <=> GM3 + H2O (R05999)
Galactosylceramide + N-Acetylneuraminate <=> GM4 + H2O (R06147)

[Pathways]
Other glycan degradation (map00511)
Sphingolipid metabolism (map00600)
Metabolic pathways (map01100)

[Functional classification]
Enzymes > 3. Hydrolases > 3.2  Glycosylases > 3.2.1  Glycosidases, i.e. enzymes that hydrolyse O- and S-glycosyl compounds > 3.2.1.18  exo-alpha-sialidase

[Genes in model organisms]
Homo sapiens (human): NEU3, NEU4, NEU2
Mus musculus (house mouse): Neu2, Neu4, Neu3
Rattus norvegicus (rat): Neu3, Neu2, Neu4
Danio rerio (zebrafish): neu3.5, neu3.2, neu4, neu3.3, neu3.1, neu3.4

[Cross-references]
GO: 0004308
CAZy: GH33

[References]
Monti E et al. Cloning and characterization of NEU2, a human gene homologous to rodent soluble sialidases. Genomics 57:137-43 (1999) doi:10.1006/geno.1999.5749
Monti E et al. Identification and expression of NEU3, a novel human sialidase associated to the plasma membrane. Biochem J 349:343-51 (2000) doi:10.1042/0264-6021:3490343
Monti E et al. Molecular cloning and characterization of NEU4, the fourth member of the human sialidase gene family. Genomics 83:445-53 (2004) doi:10.1016/j.ygeno.2003.08.019
